# hsa-miR-3651

Organism: Homo sapiens
Source: miRTarBase
Content: experimentally tested microRNA to target interactions; genes are those of the organism named

Weak evidence from HITS-CLIP, PMID 19536157 (1):
- PEA15 (proliferation and apoptosis adaptor protein 15)

Weak evidence from HITS-CLIP, PMID 23313552 (4):
NUP98, TOR1AIP1, POLR3D, SCAI

Weak evidence from HITS-CLIP, PMID 23824327 (1):
- STAG2 (STAG2 cohesin complex component)

Weak evidence from HITS-CLIP, PMID 27418678 (2):
PRKAR2A, TMEM151B

Weak evidence from PAR-CLIP, HITS-CLIP, PMID 21572407 (1):
CDC5L

Weak evidence from PAR-CLIP, PMID 20371350 (6):
- YDJC (YdjC chitooligosaccharide deacetylase homolog)
- PTP4A1 (protein tyrosine phosphatase 4A1)
- RPL7L1 (ribosomal protein L7 like 1)
- ZNF703 (zinc finger protein 703)
- PMAIP1 (phorbol-12-myristate-13-acetate-induced protein 1)
- FLVCR1 (FLVCR choline and heme transporter 1)

Weak evidence from PAR-CLIP, PMID 21572407 (3):
SRP9, SAE1, ZNF200

Weak evidence from PAR-CLIP, PMID 22100165 (6):
BACE2, GLRA2, LRATD2, OLA1, STS, ZBTB10

Weak evidence from PAR-CLIP, PMID 22291592 (1):
CISD1

Weak evidence from PAR-CLIP, PMID 23446348 (2):
- NFIC (nuclear factor I C)
- USF3 (upstream transcription factor family member 3)

Weak evidence from PAR-CLIP, PMID 23592263 (3):
EEIG2, RACGAP1, TEX261

Weak evidence from PAR-CLIP, PMID 23708386 (2):
- IFFO2 (intermediate filament family orphan 2)
- PTGS1 (prostaglandin-endoperoxide synthase 1)

Weak evidence from PAR-CLIP, PMID 26701625 (3):
- ARGLU1 (arginine and glutamate rich 1)
- RSPO1 (R-spondin 1)
- ZSCAN25 (zinc finger and SCAN domain containing 25)

Weak evidence from PAR-CLIP, PMID 27292025 (2):
- POTEG (POTE ankyrin domain family member G)
- POTEM (POTE ankyrin domain family member M)
